ubiquinol(8) (cpd29608) in ModelSEED biochemistry

formula C49H76O4, charge 0, mass 729.137

Synonyms: ubiquinol-8

Formed in:
- H2O + Pyruvate + Ubiquinone-8 <=> CO2 + Acetate + ubiquinol(8) (rxn28122, EC 1.2.2.2)
- S-Dihydroorotate + Ubiquinone-8 <=> Orotate + ubiquinol(8) (rxn37588, EC 1.3.5.2)
- D-Lactate + Ubiquinone-8 <=> Pyruvate + ubiquinol(8) (rxn37594, EC 1.1.-.-)
- L-Malate + Ubiquinone-8 <=> Oxaloacetate + ubiquinol(8) (rxn37603, EC 1.1.5.4)
- NADH + H+ + Ubiquinone-8 <=> NAD + ubiquinol(8) (rxn37604, EC 1.6.5.3)
- 9,9'-Di-cis-zeta-carotene + Ubiquinone-8 <=> 7,9,9'-tricis-Neurosporene + ubiquinol(8) (rxn37618, EC 1.3.5.6)
- Ubiquinone-8 + 7,9,9'-tricis-Neurosporene <=> 7,9,7',9'-Tetra-cis-lycopene + ubiquinol(8) (rxn37620, EC 1.3.5.6)
- Glycerol-3-phosphate + Ubiquinone-8 <=> Glycerone-phosphate + ubiquinol(8) (rxn37634, EC 1.1.5.3)
- Succinate + Ubiquinone-8 <=> Fumarate + ubiquinol(8) (rxn37641, EC 1.3.5.1)
- L-Lactate + Ubiquinone-8 <=> Pyruvate + ubiquinol(8) (rxn38847)
- beta-D-Glucose + Ubiquinone-8 <=> Gluconolactone + ubiquinol(8) (rxn38878, EC 1.1.5.2)
- 2 H+ + Ubiquinone-8 <=> ubiquinol(8) (rxn38987)
Consumed in:
- 2 Cytochromes-C-Oxidized + ubiquinol(8) <=> 2 H+ + Ubiquinone-8 + 2 Cytochromes-C-Reduced (rxn37580, EC 1.10.2.2)
- Oxidized-Ferroproteins + ubiquinol(8) <=> 2 H+ + Ubiquinone-8 + Reduced-Ferroproteins (rxn37630, EC 1.-.-.-)